stepholidine
Rattus norvegicus, Comparative Toxicogenomics Database, MeSH C010513

Stepholidine results in increased expression of protein:
- Fos, Prl (PMID 18521575)

Interactions in context:
- stepholidine binds to and results in increased activity of DRD1 protein (PMID 18521575)
- stepholidine binds to and results in decreased activity of DRD2 protein (PMID 18521575)
- stepholidine binds to and results in increased activity of HTR1A protein (PMID 18707801)
- stepholidine inhibits the reaction [Oxidopamine results in decreased expression of HTR1A mRNA] (PMID 18707801)
